Chondroitin sulfate N-acetylgalactosaminyltransferase 1 (gene CSGALNACT1, UniProt Q8TDX6, HMDBP00465, locus 8p21.3); also called Beta4GalNAcT-1, Chondroitin beta-1,4-N-acetylgalactosaminyltransferase 1, CsGalNAcT-1

Organism: Homo sapiens
Type: enzyme
EC: 2.4.1.174
Location: Golgi apparatus; Golgi stack membrane; Single-pass type II membrane protein (Probable)
General function: Involved in transferase activity, transferring hexosyl groups
Specific function: Transfers 1,4-N-acetylgalactosamine (GalNAc) from UDP-GalNAc to the non-reducing end of glucuronic acid (GlcUA). Required for addition of the first GalNAc to the core tetrasaccharide linker and for elongation of chondroitin chains. Important role in chondroitin chain biosynthesis in cartilage.
Domains: CHGN (PF05679)

Reactions
Uridine diphosphate-N-acetylgalactosamine + beta-D-glucuronyl-(1->3)-D-galactosyl-proteoglycan = Uridine 5'-diphosphate + N-acetyl-D-galactosaminyl-(1->4)-beta-D-glucuronyl-(1->3)-beta-D-galactosylproteoglycan (experimental data)
UDP-N-acetyl-D-galactosamine+ = UDP+ (experimental data; R05929)

Pathways
Glycosaminoglycan biosynthesis - chondroitin sulfate / dermatan sulfate (map00532)

Associated metabolites
Uridine diphosphate-N-acetylgalactosamine; Uridine 5'-diphosphate

Gene Ontology
Biological process: cell proliferation; nervous system development; cartilage development; dermatan sulfate proteoglycan biosynthetic process; chondroitin sulfate biosynthetic process; extracellular matrix organization; endochondral ossification; anatomical structure morphogenesis; cell recognition; chondroitin sulfate proteoglycan biosynthetic process, polysaccharide chain biosynthetic process; heparan sulfate proteoglycan biosynthetic process, polysaccharide chain biosynthetic process; heparin biosynthetic process; UDP-glucuronate metabolic process; UDP-N-acetylgalactosamine metabolic process
Cellular component: integral to Golgi membrane; Golgi cisterna membrane
Component: cell part; membrane; organelle membrane; golgi membrane; golgi cisterna membrane
Function: catalytic activity; transferase activity; transferase activity, transferring glycosyl groups; transferase activity, transferring hexosyl groups
Molecular function: metal ion binding; glucuronosyl-N-acetylgalactosaminyl-proteoglycan 4-beta-N-acetylgalactosaminyltransferase activity; glucuronosyltransferase activity; glucuronylgalactosylproteoglycan 4-beta-N-acetylgalactosaminyltransferase activity; peptidoglycan glycosyltransferase activity

References
PMID 14702039, PMID 15489334, PMID 17974005, PMID 12975309, PMID 16421571, PMID 11788602, PMID 12163485, PMID 12446672, PMID 17145758